pyruvate fermentation to hexanol (engineered) (MetaCyc pathway; reactions matched in BKMS-react)

- pyruvate synthase (EC 1.2.7.1); 2-oxoacid oxidoreductase (ferredoxin) (EC 1.2.7.11); 3-methyl-2-oxobutanoate dehydrogenase (ferredoxin) (EC 1.2.7.7): pyruvate + CoA + oxidized ferredoxin = acetyl-CoA + CO2 + reduced ferredoxin + 2 H+
   note: natural substrates, generic, protein
   ids: KEGG R01196; MetaCyc PYRUFLAVREDUCT-RXN; BRENDA BR29433
- 3-hydroxypropionyl-CoA dehydratase (EC 4.2.1.116); short-chain-enoyl-CoA hydratase (EC 4.2.1.150); enoyl-CoA hydratase (EC 4.2.1.17) [Homo sapiens HADHA, ECHS1, EHHADH; Mus musculus Hadha, Echs1, Ehhadh; Escherichia coli K-12 fadB, fadJ, paaF; Arabidopsis thaliana AIM1, ECHIA, At4g16800, MFP2; Bacillus subtilis subsp. subtilis str. 168 fadB]; medium-chain acyl-CoA dehydrogenase (EC 1.3.8.7) [Homo sapiens ACAD9, ACADL, ACADM; Mus musculus Acad9, Acadl, Acadm; Escherichia coli K-12 fadE]: a short-chain (3S)-3-hydroxyacyl-CoA = a short-chain trans-2-enoyl-CoA + H2O
   note: natural substrates
   ids: KEGG R03026; MetaCyc RXN-11667,RXN-15014; SABIO-RK 2876; BRENDA BR51003
-  (EC 1.1.1); alcohol dehydrogenase (EC 1.1.1.1) [Homo sapiens ADH1A, ADH1B, ADH1C, ADH6, ADH7, ADH5; Mus musculus Adh1, Adh7, Adh5; Saccharomyces cerevisiae S288C ADH1, ADH2, ADH3, ADH4, ADH5, SFA1; Escherichia coli K-12 yiaY, adhE, adhP, eutG, frmA; Arabidopsis thaliana ADH1, At1g22430, At1g22440, At1g32780, At1g64710, At4g22110, At5g24760, At5g42250, ADH2]; long-chain-alcohol dehydrogenase (EC 1.1.1.192); alcohol dehydrogenase (NADP+) (EC 1.1.1.2) [Homo sapiens AKR1A1, AKR7A3; Mus musculus Akr1a1; Saccharomyces cerevisiae S288C ADH6, ADH7, YPR1; Escherichia coli K-12 ahr, dkgA, dkgB, gpr, yahK, yeaE, yqhD]; aldose reductase (EC 1.1.1.21) [Homo sapiens AKR1B1; Mus musculus Akr1b7, Akr1b8, Akr1b1; Saccharomyces cerevisiae S288C GRE3]; cyclohexanol dehydrogenase (EC 1.1.1.245); S-(hydroxymethyl)mycothiol dehydrogenase (EC 1.1.1.306); alcohol dehydrogenase [NAD(P)+] (EC 1.1.1.71) [Homo sapiens CBR1; Mus musculus Cbr1]; octanol dehydrogenase (EC 1.1.1.73); aryl-alcohol dehydrogenase (EC 1.1.1.90) [Homo sapiens ADH1B, ADH1C]; (S)-specific secondary alcohol dehydrogenase (EC 1.1.1.B3): hexan-1-ol + NAD+ = n-hexanal + NADH
   note: natural substrates
   ids: MetaCyc HEXANOL-RXN; SABIO-RK 7706; BRENDA BS186874
- 3-hydroxybutyryl-CoA dehydrogenase (EC 1.1.1.157) [Bacillus subtilis subsp. subtilis str. 168 mmgB]; 3-hydroxy-2-methylbutyryl-CoA dehydrogenase (EC 1.1.1.178) [Homo sapiens HSD17B10; Mus musculus Hsd17b10]; 3-hydroxyacyl-CoA dehydrogenase (EC 1.1.1.35) [Homo sapiens EHHADH, HSD17B10, HADH; Mus musculus Ehhadh, Hsd17b10, Hadh; Escherichia coli K-12 fadB, fadJ; Arabidopsis thaliana AIM1, MFP2; Bacillus subtilis subsp. subtilis str. 168 fadN]; acetoacetyl-CoA reductase (EC 1.1.1.36): (S)-3-hydroxybutyryl-CoA + NAD+ = acetoacetyl-CoA + NADH
   note: natural substrates
   ids: KEGG R01975; MetaCyc RXN-11662; SABIO-RK 2018; BRENDA BS188053
- long-chain-3-hydroxyacyl-CoA dehydrogenase (EC 1.1.1.211) [Homo sapiens HADHA; Mus musculus Hadha]; 3-hydroxyacyl-CoA dehydrogenase (EC 1.1.1.35) [Homo sapiens EHHADH, HSD17B10, HADH; Mus musculus Ehhadh, Hsd17b10, Hadh; Escherichia coli K-12 fadB, fadJ; Arabidopsis thaliana AIM1, MFP2; Bacillus subtilis subsp. subtilis str. 168 fadN]: (S)-3-hydroxyhexanoyl-CoA + NAD+ = 3-oxohexanoyl-CoA + NADH + H+
   note: natural substrates
   ids: KEGG R04748; MetaCyc RXN-12570; SABIO-RK 4404; BRENDA BS188067
- short-chain-enoyl-CoA hydratase (EC 4.2.1.150); enoyl-CoA hydratase (EC 4.2.1.17) [Homo sapiens HADHA, ECHS1, EHHADH; Mus musculus Hadha, Echs1, Ehhadh; Escherichia coli K-12 fadB, fadJ, paaF; Arabidopsis thaliana AIM1, ECHIA, At4g16800, MFP2; Bacillus subtilis subsp. subtilis str. 168 fadB]; medium-chain-enoyl-CoA hydratase (EC 4.2.1.74): trans-2-hexenoyl-CoA + H2O = (3S)-3-hydroxyhexanoyl-CoA
   note: natural substrates
   ids: KEGG R04749; MetaCyc RXN-12567; SABIO-RK 4405; BRENDA BS2101
- trans-2-enoyl-CoA reductase (NAD+) (EC 1.3.1.44): trans-2-hexenoyl-CoA + NADH = hexanoyl-CoA + NAD+
   note: The enzyme from Euglena gracilis acts on crotonoyl-CoA and, more slowly, on trans-hex-2-enoyl-CoA and trans-oct-2-enoyl-CoA.; natural substrates
   ids: MetaCyc RXN-12559; SABIO-RK 4406; BRENDA BS258559_WOP
-  (EC 1.2.1); acetaldehyde dehydrogenase (acetylating) (EC 1.2.1.10) [Escherichia coli K-12 mhpF, adhE, eutE]; butanal dehydrogenase (EC 1.2.1.57): hexylaldehyde + CoA + NAD+ = hexanoyl-CoA + NADH
   note: natural substrates
   ids: MetaCyc RXN-12568_WOP; SABIO-RK 10854; BRENDA BS258015
- trans-2-enoyl-CoA reductase (NAD+) (EC 1.3.1.44); enoyl-[acyl-carrier-protein] reductase (NADH) (EC 1.3.1.9) [Saccharomyces cerevisiae S288C FAS1; Escherichia coli K-12 fabI; Arabidopsis thaliana MOD1; Bacillus subtilis subsp. subtilis str. 168 fabI]: crotonyl-CoA + NADH = butyryl-CoA + NAD+
   note: The enzyme from Euglena gracilis acts on crotonoyl-CoA and, more slowly, on trans-hex-2-enoyl-CoA and trans-oct-2-enoyl-CoA.; natural substrates
   ids: KEGG R01171; MetaCyc RXN-12558; SABIO-RK 1408; BRENDA BS258558
-  (EC 1.2.1); succinate-semialdehyde dehydrogenase (acylating) (EC 1.2.1.76): caproaldehyde + coenzyme A + NADP+ = n-hexanoyl-CoA + NADPH + H+
   note: natural substrates
   ids: MetaCyc RXN-12568; BRENDA BS404590
- acetyl-CoA C-myristoyltransferase (EC 2.3.1.155) [Homo sapiens SCP2, ACAA1; Mus musculus Scp2, Acaa1a, Acaa1b]; acetyl-CoA C-acyltransferase (EC 2.3.1.16) [Homo sapiens HADHB, SCP2, ACAA1, ACAA2; Mus musculus Hadhb, Scp2, Acaa1a, Acaa1b, Acaa2; Saccharomyces cerevisiae S288C POT1; Escherichia coli K-12 fadA, fadI; Arabidopsis thaliana KAT1, PED1, KAT5; Bacillus subtilis subsp. subtilis str. 168 fadA]; [acyl-carrier-protein] S-acetyltransferase (EC 2.3.1.38) [Homo sapiens FASN; Mus musculus Fasn; Saccharomyces cerevisiae S288C FAS1]; acetyl-CoA C-acetyltransferase (EC 2.3.1.9) [Homo sapiens ACAT2, ACAA1, ACAT1, ACAA2; Mus musculus Acat2, Acaa1a, Acaa1b, Acat1, Acaa2; Saccharomyces cerevisiae S288C ERG10; Escherichia coli K-12 atoB, yqeF; Arabidopsis thaliana ACCT1, ACCT2; Bacillus subtilis subsp. subtilis str. 168 mmgA]; hydroxymethylglutaryl-CoA reductase (NADPH) (EC 1.1.1.34) [Homo sapiens HMGCR; Mus musculus Hmgcr; Saccharomyces cerevisiae S288C HMG1, HMG2; Arabidopsis thaliana HMG1, HMG2]: 2 acetyl-CoA = CoA + acetoacetyl-CoA
   note: natural substrates
   ids: KEGG R00238; MetaCyc ACETYL-COA-ACETYLTRANSFER-RXN; SABIO-RK 531; BRENDA BR44092
- acetyl-CoA C-myristoyltransferase (EC 2.3.1.155) [Homo sapiens SCP2, ACAA1; Mus musculus Scp2, Acaa1a, Acaa1b]; acetyl-CoA C-acyltransferase (EC 2.3.1.16) [Homo sapiens HADHB, SCP2, ACAA1, ACAA2; Mus musculus Hadhb, Scp2, Acaa1a, Acaa1b, Acaa2; Saccharomyces cerevisiae S288C POT1; Escherichia coli K-12 fadA, fadI; Arabidopsis thaliana KAT1, PED1, KAT5; Bacillus subtilis subsp. subtilis str. 168 fadA]; acetyl-CoA C-acetyltransferase (EC 2.3.1.9) [Homo sapiens ACAT2, ACAA1, ACAT1, ACAA2; Mus musculus Acat2, Acaa1a, Acaa1b, Acat1, Acaa2; Saccharomyces cerevisiae S288C ERG10; Escherichia coli K-12 atoB, yqeF; Arabidopsis thaliana ACCT1, ACCT2; Bacillus subtilis subsp. subtilis str. 168 mmgA]: 3-oxohexanoyl-CoA + CoA = acetyl-CoA + butyryl-CoA
   note: natural substrates
   ids: KEGG R01177; MetaCyc RXN-12565; SABIO-RK 1414; BRENDA BS189544
Gene names in square brackets are Swiss-Prot proteins with that EC number.